Possible Homo sapiens genes, matched automatically to the figure's text: MICE, BCR, PREB, CD5
Possible Mus musculus genes, matched automatically to the figure's text: Bcr, T2, Preb, Cd5

Caption: The functions of natural IgM in homeostasis maintenance and autoimmune diseases prevention; (A) sIgM enhances apoptotic cell clearance. sIgM binds to apoptotic cells thereby forming antigen:antibody complexes. C1q binds to the Fc portion of sIgM. This leads to the activation of the classical complement pathway Complement Receptors (CR) on phagocytes (macrophages (MQs), dendritic cells (DCs)) can bind to C3b on the immune complexes which triggers their uptake. (B) sIgM prevents the escape of harmful autoreactive B cells during development and selection in the bone marrow and periphery, apparently by enhancing BCR signaling. The absence of sIgM affects all stages of B-cell development and leads to the development of a peripheral B-cell compartment that contains increased self-reactive and anergic CD5+ B cells as well as shifts in the composition of the mature B-cell compartment.
Paper: Natural IgM and the Development of B Cell-Mediated Autoimmune Diseases. Trang T. T. Nguyen, et al. Crit Rev Immunol. ;36(2):163-177. PMC5292326, F1
Pathway figure: Functions of natural IgM in homeostasis maintenance and autoimmune diseases prevention; (A) sIgM enhances apoptotic cell clearance
